Increase, Reactive oxygen species leads to Decreased, PPAR-gamma activation
Key event relationship 3092, AOP-Wiki
Upstream event: Increase, Reactive oxygen species
Downstream event: Decreased, PPAR-gamma activation

Taxa (evidence): human (high), rat (high), mouse (high)
Life stages: All life stages (high)
Sex: Unspecific (high)

Part of:
- Reactive Oxygen (ROS) formation leads to cancer via Peroxisome proliferation-activated receptor (PPAR) pathway (AOP 513)

Description:
Oxidative stress occurs due to the accumulation of reactive oxygen species (ROS). ROS can damage DNA, lipids, and proteins (Shields et al. 2021). Superoxide dismutase is an enzyme in a common cellular defense pathway, in which superoxide dismutase converts superoxide radicals to hydrogen peroxide. When cellular defense mechanisms are unable to mitigate ROS formation from mitochondrial respiration and stressors (biological, chemical, radiation), one established pathway that is disrupted involves Peroxisome proliferation-activated receptors.

Evidence collection:
This KER was identified as part of an Environmental Protection Agency effort to represent putative AOPs from peer-reviewed literature which were heretofore unrepresented in the AOP-Wiki. Support for this KER is referenced in publications cited in the originating work of Jeong and Choi (2020).

Biological plausibility:
The biological plausibility linking decreases in Peroxisome proliferation-activated receptors to reactive oxygen species (ROS) is strong. Reactive oxygen species (ROS) are produced by many normal cellular processes (ex. cellular respiration, mitochondrial electron transport, specialized enzyme reactions) and occur in multiple chemical forms (ex. superoxide anion, hydroxyl radical, hydrogen peroxide). Antioxidant enzymes play a major role in reducing reactive oxygen species (ROS) levels in cells (Ray et al. 2012) to prevent cellular damage to lipids, proteins, and DNA (Juan et al. 2021). This Key Event Relationship focuses on the disruption of Peroxisome proliferation-activated receptors gene expression due to increases in Reactive oxygen species (ROS) level.

Empirical evidence:
Species | Duration | Dose | Increased ROS? | Decreased PPAR? | Summary | Citation
Lab rats (Rattus norvegicus) | 4 weeks | Diet exposure of 10% D-glucose, with 1000 mg/kg feed alpha-lipoic acid supplement evaluated to mitigate D-glucose effects | Yes | Yes | Male rats showed increased superoxide levels in glucose treatment but not glucose plus alpha-lipoic acid treatment, and corresponding patterns in PPAR-gamma gene expression in the treatments. | El Midaoui et al. (2006)
Human (Homo sapiens) and cow (Bos taurus) | 72 hours | In vitro exposure of 1-1000 uM hydrogen peroxide | Assumed | Yes | Human umbilical vein endothelial cells and bovine aortic endothelial cells showed increased dose-dependent cytotoxicity when was assumed to correlated with higher reactive oxygen species (ROS) levels, PPARgamma gene expression levels showed corresponding decreases. | Blanquicett et al. (2010)
Lab mice (Mus musculus) | 5 weeks | Diet exposure of 100, 1000 ug/L of 0.5, 50 um polystyrene microplastics | Assumed | Yes | Study selected stressor(s) known to elevate reactive oxygen species (ROS) levels. Male mice showed decreased gene expression of Peroxisome proliferation-activated receptor (PPAR-gamma) in blood. | Lu et al. (2018)
Zebrafish (Danio rerio) | 4 weeks | Diet exposure of rosiglitazone, mitigation with N-acetylcysteine, L-carnitine, cold and heat stress, fish with PPAR-gamma mutations | Yes | Yes | Male and female fish had increased ROS levels and corresponding decreases in PPAR-gamma expression levels | Wang et al. (2022)
1 Assumed: study selected stressor(s) known to elevate reactive oxygen species (ROS) levels, endpoints verified increased oxidative stress and disrupted pathway.

Taxonomic applicability:
Life Stage: The life stage applicable to this key event relationship is all life stages.
Sex: This key event relationship applies to both males and females.
Taxonomic: This key event relationship appears to be present broadly, with representative studies including mammals (humans, lab mice, lab rats) and teleost fish.

References:
Blanquicett, C., Kang, B-Y., Ritzenthaler, J.D. Jones, D.P., and Hart, C.M. 2010. Oxidative stress modulates PPARγ in vascular endothelial cells. Free Radical Biology and Medicine 48: 1618-1625.
El Midaoui, A., Wu, L., Wang, R., and de Champlain, J. 2006. Modulation of cardiac and aortic peroxisome proliferator-activated receptor-gamma expression by oxidative stress in chronically glucose-fed rats. American Journal of Hypertension 19: 407-412.
Juan, C.A., de la Lastra, J.M.P., Plou, F.J., and Lebena, E.P. 2021. The chemistry of reactive oxygen species (ROS) revisited: Outlining their role in biological macromolecules (DNA, lipids and proteins) and induced pathologies. International Journal of Molecular Sciences 22: 4642.
Lu, L., Wan, Z., Luo, T., Fu, Z., and Jin, Y. 2018. Polystyrene microplastics induce microbiota dysbiosis and hepatic lipid metabolism disorder in mice. Science of the Total Environment 631-632: 449-458.
Ray, P.D., Huang, B.-W., and Tsuji, Y. 2012. Reactive oxygen species (ROS) homeostasis and redox regulation in cellular signalling. Cellular Signalling 24:981-990.